Organism: Mus musculus
Assembly: Heterodimer

Components:
1. E2f2 (Transcription factor E2F2, UniProt P56931), 1 copy
2. Tfdp1 (Transcription factor Dp-1, UniProt Q08639), 1 copy

Evidence: biological system reconstruction evidence based on homology evidence used in manual assertion (ECO:0005610)

Complex: E2F2-DP1 transcription factor complex
Complex Portal accession: CPX-176
Also called: E2F2:DP1; E2F2-DP1 complex

Transcription factor which binds DNA through the E2 recognition site, 5'-TTTC[CG]CGC-3', typically associated with active promoters in S phase, activating genes that stimulate DNA synthesis and cell cycle advancement.

Properties: By similarity to the E2F1-TFDP1 heterodimer (CPX-1971), the heterodimer has an intertwined structure consisting of an intermolecular coiled coil, an intermolecular beta- sandwich, five additional alpha-helices and a short two-stranded beta-sheet.

Gene Ontology: regulation of DNA-templated transcription (GO:0006355); transcription regulatory region sequence-specific DNA binding (GO:0000976); sequence-specific DNA binding (GO:0043565); sequence-specific DNA binding RNA polymerase II transcription factor activity (GO:0000981); RNA polymerase II transcription factor complex (GO:0090575)